heptosyl-phospho-heptosyl-heptosyl-kdo2-lipidA (cpd15488) in ModelSEED biochemistry

formula C131H231N2O60P3, charge -8, mass 2887.0; SMILES CCCCCCCCCCCCCC(=O)O[C@H](CCCCCCCCCCC)CC(=O)O[C@@H]1[C@@H](NC(=O)C[C@@H](CCCCCCCCCCC)OC(=O)CCCCCCCCCCC)[C@H](OC[C@H]2O[C@H](OP(=O)([O-])[O-])[C@H](NC(=O)C[C@H](O)CCCCCCCCCCC)[C@@H](OC(=O)C[C@H](O)CCCCCCCCCCC)[C@@H]2O)O[C@H](CO[C@]2(C(=O)[O-])C[C@@H](O[C@]3(C(=O)[O-])C[C@@H](O)[C@@H](O)[C@@H]([C@H](O)CO)O3)[C@@H](O[C@H]3O[C@H]([C@@H](O)CO)[C@@H](O)[C@H](O[C@@H]4O[C@H]([C@H](O)CO[C@H]5O[C@H]([C@@H](O)CO)[C@@H](O)[C@H](O)[C@@H]5O)[C@@H](OP(=O)([O-])[O-])[C@H](O)[C@@H]4O)[C@@H]3O)[C@@H]([C@H](O)CO)O2)[C@H]1OP(=O)([O-])[O-]; InChIKey OCKKDDJUVZAABC-WTGYBBRTSA-F

Synonyms: inner core oligosaccharide-lipid A

MetaCyc CPD0-2238; BiGG hphhlipa

Formed in:
- ADP-L-glycero-D-manno-heptose + phospho-heptosyl-heptosyl-kdo2-lipidA <=> ADP + H+ + heptosyl-phospho-heptosyl-heptosyl-kdo2-lipidA (rxn08712)
Consumed in:
- ATP + heptosyl-phospho-heptosyl-heptosyl-kdo2-lipidA <=> ADP + H+ + phospho-heptosyl-phospho-heptosyl-heptosyl-kdo2-lipidA (rxn08709)